MNXR116189: reaction in the MetaNetX namespace

Reaction: NADH + 2 Cu(2+) = H(+) + 2 Cu(+) + NAD(+)
Mass and charge balanced.
Compounds:
- NADH (MNXM10; chebi:57945), C21H27N7O14P2, charge -2, SMILES NC(=O)C1=CN([C@@H]2O[C@H](COP(=O)([O-])OP(=O)([O-])OC[C@H]3O[C@@H](N4C=NC5=C4N=CN=C5N)[C@H](O)[C@@H]3O)[C@@H](O)[C@H]2O)C=CC1
- Cu(2+) (MNXM731166; chebi:29036), Cu, charge 2, SMILES [Cu+2]
- H(+) (MNXM1; mnx:PROTON), H, charge 1, SMILES [H+]
- Cu(+) (MNXM734750; chebi:49552), Cu, charge 1, SMILES [Cu+]
- NAD(+) (MNXM8; chebi:57540), C21H26N7O14P2, charge -1, SMILES NC(=O)C1=CC=C[N+]([C@@H]2O[C@H](COP(=O)([O-])OP(=O)([O-])OC[C@H]3O[C@@H](N4C=NC5=C4N=CN=C5N)[C@H](O)[C@@H]3O)[C@@H](O)[C@H]2O)=C1
EC numbers: 1.16.1; 1.16.1.-

The same reaction in each source database:
- MetaCyc R170-RXN: 2 Cu2+ + NADH => 2 Cu+ + NAD+ + H+
- Rhea 66848: 2 Cu(2+) + NADH = 2 Cu(+) + NAD(+) + H(+)
- ModelSEED rxn44624: NADH + 2 Cu2+ = NAD + H+ + 2 Cu(I)
